Phenol
Labeo catla, Comparative Toxicogenomics Database, MeSH D019800

Phenol results in increased expression of protein:
- CRP (PMID 12151716)
